Relations of Homo sapiens MLC1 in Comparative Toxicogenomics Database, through Pathway Commons

MLC1 is affected by (+)-catechin [PMID 24763279]; Aflatoxin B2 alpha [PMID 30157460]; Arsenic [PMID 18414638, 25304211]; Delta(9)-tetrahydrocannabinol [PMID 18454173]; aflatoxin B1 [PMID 30157460]; all-trans-retinoic acid [PMID 33167477]; benzo[a]pyrene [PMID 27901495]; cadmium atom [PMID 31738976, 33559965]; cisplatin [PMID 27594783]; copper(II) sulfate [PMID 19549813]; rotenone [PMID 28374803, 29955902]; silicon dioxide [PMID 23806026]; spiromesifen [PMID 36464354]; triclosan [PMID 30510588]; valproic acid [PMID 29154799]; vorinostat [PMID 27188386].